ARHGDIA (Rho GDP dissociation inhibitor (GDI) alpha)
Signalling relations curated in SPIKE. Organism: Homo sapiens.

Interacts with: CDC42 (IP) [PMID 10676816, 16189514, 17353931]; CDKN1B (IP) [PMID 16169070]; RDX [PMID 9681826]; ARHGDIA (IP) [PMID 17353931]; ARHGDIA (IP) [PMID 17353931]; RHOC (Y2H) [PMID 17145710, 17353931]; RHOB (Y2H) [PMID 19637314]; RHOA (IP) [PMID 16189514, 17353931]; RAC2 (IP) [PMID 16189514]; RAC1 (IP) [PMID 10346909, 16189514, 17353931]; IGF2BP1 (Y2H) [PMID 17145710, 17353931]; FEN1 (IP) [PMID 16169070]; FUS (Y2H) [PMID 17145710, 17353931]; SH3GL3 (IP) [PMID 16169070, 16713569]; ST3GAL4 (IP) [PMID 16169070]; SET [PMID 17245428]; EIF2B1 (Y2H) [PMID 17145710, 17353931]; EWSR1 (Y2H) [PMID 17145710, 17353931]; HNRNPA3 (IP) [PMID 17353931]; DHX9 (IP) [PMID 17353931]; ACTL6A (IP) [PMID 16169070]; NEDD4L (IP) [PMID 16169070]; HNRNPAB (Y2H) [PMID 17145710, 17353931]; JUP (IP) [PMID 16169070]; CIB1 (Y2H) [PMID 16169070]
Interacts with: ZBP1 (IP) [PMID 17353931]